Relations of Homo sapiens SLC6A13 in Recon X, through Pathway Commons
The pairs below are inferred automatically from reactions and complexes. Any citations are for those, not for the pair itself.

SLC6A13 catalyses a step that follows the step catalysed by ALDH9A1 [PMID 8786138, 12719981]; ATP1A1 [PMID 2387399, 2430951, 2477373, 2559024, 2838329, 7874447 and 15 more]; ATP1A2 [PMID 2387399, 2430951, 2477373, 2559024, 2838329, 7874447 and 15 more]; ATP1A3 [PMID 2387399, 2430951, 2477373, 2559024, 2838329, 7874447 and 15 more]; ATP1A4 [PMID 2387399, 2430951, 2477373, 2559024, 2838329, 7874447 and 15 more]; ATP1B1 [PMID 2387399, 2430951, 2477373, 2559024, 2838329, 7874447 and 15 more]; ATP1B2 [PMID 2387399, 2430951, 2477373, 2559024, 2838329, 7874447 and 15 more]; ATP1B3 [PMID 2387399, 2430951, 2477373, 2559024, 2838329, 7874447 and 15 more]; ATP1B4 [PMID 8833915, 9159180, 10456317, 12719981]; CLTRN [PMID 12719981, 15632147, 18195088, 18400692, 19184091, 19657969]; GAD1 [PMID 1924293, 2387399, 7874447, 8088791, 10973981, 11017172 and 4 more]; GAD2 [PMID 1924293, 2387399, 7874447, 8088791, 10973981, 11017172 and 4 more]; RRM1 [PMID 1324004, 2206910, 12719981, 14722772, 15166008, 16956961 and 2 more]; RRM2 [PMID 1324004, 2206910, 12719981, 14722772, 15166008, 16956961 and 2 more]; RRM2B [PMID 1324004, 2206910, 12719981, 14722772, 15166008, 16956961 and 2 more]; SLC10A2 [PMID 6469982, 7592981, 8132774, 9109432, 12719981, 12851823 and 1 more]; SLC12A1 [PMID 7629105, 8640224, 10617769, 12657561, 12719981, 12739168]; SLC12A3 [PMID 8528245, 8670281, 8812482, 12719981, 12739168]; SLC13A1 [PMID 10811962, 11161786, 12719981]; SLC13A2 [PMID 8946005, 8967342, 12177002, 12445824, 12719981]; SLC13A3 [PMID 10099705, 10794676, 12719981]; SLC13A4 [PMID 10535998, 12719981, 15607730]; SLC13A5 [PMID 8946005, 8967342, 12177002, 12445824, 12719981]; SLC17A1 [PMID 8815811, 12719981, 12750889, 12759754, 12811560]; SLC17A2 [PMID 8815811, 12719981, 12750889, 12759754, 12811560].
SLC6A13 catalyses a step that follows the step catalysed by SLC17A3 [PMID 8815811, 12719981, 12750889, 12759754, 12811560]; SLC17A4 [PMID 8815811, 12719981, 12750889, 12759754, 12811560]; SLC1A1 [PMID 12719981, 14530974]; SLC1A2 [PMID 12719981, 14530974]; SLC1A4 [PMID 11824937, 12719981, 14502423, 14530974]; SLC1A5 [PMID 12719981, 14530974]; SLC1A6 [PMID 12719981, 14530974]; SLC1A7 [PMID 12719981, 14530974]; SLC20A1 [PMID 8815811, 12719981, 12750889, 12759754, 12811560]; SLC22A5 [PMID 10747860, 10891391, 10930503, 11133652, 11325958, 12719981 and 1 more]; SLC23A1 [PMID 10471399, 10556483, 10556521, 10631088, 11396616, 12719981 and 3 more]; SLC24A2 [PMID 9478004, 10484410, 10662833, 11294880, 12379639, 12719981 and 1 more]; SLC24A3 [PMID 9478004, 10484410, 10662833, 11294880, 12379639, 12719981 and 1 more]; SLC25A20 [PMID 10823827, 12719981]; SLC27A2 [PMID 10479480, 12719981, 12856180, 15522816]; SLC27A3 [PMID 9878842, 12719981, 12856180, 15522816]; SLC27A4 [PMID 9878842, 12719981, 12856180, 15522816]; SLC27A5 [PMID 10479480, 12719981, 12856180, 15522816]; SLC28A2 [PMID 12719981, 12856181]; SLC28A3 [PMID 12719981, 12856181]; SLC32A1 [PMID 2387399, 7874447, 10973981, 11017172, 12719981, 12750892 and 3 more]; SLC34A2 [PMID 8815811, 12719981, 12750889, 12759754, 12811560]; SLC34A3 [PMID 8815811, 12719981, 12750889, 12759754, 12811560]; SLC36A1 [PMID 11390972, 11959859, 12719981]; SLC38A1 [PMID 1348489, 1376926, 7534987, 8954799, 10391915, 10747860 and 10 more].
SLC6A13 catalyses a step that follows the step catalysed by SLC38A2 [PMID 1348489, 7534987, 8954799, 10747860, 10891391, 10930503 and 8 more]; SLC38A3 [PMID 10823827, 12719981, 12845534, 18195088]; SLC38A4 [PMID 1348489, 1376926, 7534987, 8954799, 10391915, 10747860 and 10 more]; SLC38A5 [PMID 10823827, 12719981, 12845534, 18195088]; SLC3A1 [PMID 12719981, 14770310]; SLC3A2 [PMID 1348489, 1376926, 7534987, 8954799, 10391915, 10891391 and 10 more]; SLC4A10 [PMID 2387399, 7874447, 10362779, 10973981, 12719981, 14722772 and 2 more]; SLC4A7 [PMID 2387399, 7874447, 9235899, 9651366, 10347222, 10362779 and 11 more]; SLC4A8 [PMID 2387399, 7874447, 10362779, 10973981, 11133997, 12719981 and 3 more]; SLC5A1 [PMID 1372904, 2490366, 7537337, 7789985, 8063771, 8559252 and 11 more]; SLC5A10 [PMID 1372904, 1415574, 7537337, 7789985, 8282810, 11133510 and 4 more]; SLC5A11 [PMID 1372904, 7537337, 7789985, 12039040, 12133831, 12719981 and 2 more]; SLC5A12 [PMID 1372904, 1415574, 7537337, 7789985, 8282810, 11133510 and 4 more]; SLC5A2 [PMID 1372904, 1415574, 7537337, 7789985, 8282810, 11133510 and 4 more]; SLC5A3 [PMID 1372904, 1415574, 2490366, 7537337, 7789985, 8063771 and 15 more]; SLC5A5 [PMID 1372904, 2490366, 7537337, 7789985, 8063771, 8559252 and 9 more]; SLC5A7 [PMID 11027560, 11068039, 12675135, 12719981]; SLC5A9 [PMID 1372904, 1415574, 7537337, 7789985, 8282810, 11133510 and 5 more]; SLC6A12 [PMID 12719981]; SLC6A14 [PMID 1348489, 1376926, 7534987, 8954799, 10391915, 10747860 and 12 more]; SLC6A2 [PMID 12719981]; SLC6A20 [PMID 12719981, 15632147, 18195088, 18400692, 19184091, 19657969]; SLC6A3 [PMID 12719981]; SLC6A4 [PMID 12719981]; SLC6A5 [PMID 12719981].
SLC6A13 catalyses a step that follows the step catalysed by SLC6A6 [PMID 1324004, 2206910, 8010975, 12719981, 15166008, 16956961 and 2 more]; SLC6A7 [PMID 12719981]; SLC6A8 [PMID 12719981]; SLC7A1 [PMID 1348489, 1376926, 7534987, 8954799, 10391915, 10747860 and 10 more]; SLC7A2 [PMID 1348489, 1376926, 7534987, 8954799, 10391915, 10747860 and 10 more]; SLC7A3 [PMID 1348489, 1376926, 7534987, 8954799, 10391915, 10747860 and 10 more]; SLC7A5 [PMID 12719981, 14770309, 14770310]; SLC7A6 [PMID 11546643, 12719981, 14770309, 14770310, 18195088]; SLC7A7 [PMID 11546643, 12719981, 14770310, 18195088]; SLC7A9 [PMID 12719981, 12811560]; SLC8A2 [PMID 2484986, 12406570, 12719981]; SLC9A1 [PMID 2536298, 2581505, 7631746, 7759094, 8199403, 8595899 and 4 more]; SLC9A2 [PMID 2536298, 2581505, 7631746, 7759094, 8199403, 8595899 and 4 more]; SLC9A3 [PMID 2536298, 2581505, 7631746, 7759094, 8199403, 8595899 and 4 more]; SLC9A4 [PMID 2536298, 2581505, 7631746, 7759094, 8199403, 8595899 and 4 more]; SLC9A7 [PMID 11279194, 12719981, 15522866]; SLC9A8 [PMID 11279194, 12719981, 15522866].
SLC6A13 catalyses a step that precedes the step catalysed by ATP1A1 [PMID 2387399, 2430951, 2477373, 2559024, 2838329, 7874447 and 15 more]; ATP1A2 [PMID 2387399, 2430951, 2477373, 2559024, 2838329, 7874447 and 15 more]; ATP1A3 [PMID 2387399, 2430951, 2477373, 2559024, 2838329, 7874447 and 15 more]; ATP1A4 [PMID 2387399, 2430951, 2477373, 2559024, 2838329, 7874447 and 15 more]; ATP1B1 [PMID 2387399, 2430951, 2477373, 2559024, 2838329, 7874447 and 15 more]; ATP1B2 [PMID 2387399, 2430951, 2477373, 2559024, 2838329, 7874447 and 15 more]; ATP1B3 [PMID 2387399, 2430951, 2477373, 2559024, 2838329, 7874447 and 15 more]; ATP1B4 [PMID 8833915, 9159180, 10456317, 12719981]; CLTRN [PMID 12719981, 15632147, 18195088, 18400692, 19184091, 19657969]; RRM1 [PMID 1324004, 2206910, 12719981, 14722772, 15166008, 16956961 and 2 more]; RRM2 [PMID 1324004, 2206910, 12719981, 14722772, 15166008, 16956961 and 2 more]; RRM2B [PMID 1324004, 2206910, 12719981, 14722772, 15166008, 16956961 and 2 more]; SLC10A2 [PMID 6469982, 7592981, 8132774, 9109432, 12719981, 12851823 and 1 more]; SLC12A1 [PMID 7629105, 8640224, 10617769, 12657561, 12719981, 12739168]; SLC12A3 [PMID 8528245, 8670281, 8812482, 12719981, 12739168]; SLC13A1 [PMID 10811962, 11161786, 12719981]; SLC13A2 [PMID 8946005, 8967342, 12177002, 12445824, 12719981]; SLC13A3 [PMID 10099705, 10794676, 12719981]; SLC13A4 [PMID 10535998, 12719981, 15607730]; SLC13A5 [PMID 8946005, 8967342, 12177002, 12445824, 12719981]; SLC17A1 [PMID 8815811, 12719981, 12750889, 12759754, 12811560]; SLC17A2 [PMID 8815811, 12719981, 12750889, 12759754, 12811560]; SLC17A3 [PMID 2387399, 7874447, 8815811, 10973981, 12719981, 12750889 and 4 more]; SLC17A4 [PMID 8815811, 12719981, 12750889, 12759754, 12811560]; SLC1A1 [PMID 12719981, 14530974].
SLC6A13 catalyses a step that precedes the step catalysed by SLC1A2 [PMID 12719981, 14530974]; SLC1A4 [PMID 11824937, 12719981, 14502423, 14530974]; SLC1A5 [PMID 12719981, 14530974]; SLC1A6 [PMID 12719981, 14530974]; SLC1A7 [PMID 12719981, 14530974]; SLC20A1 [PMID 8815811, 12719981, 12750889, 12759754, 12811560]; SLC22A5 [PMID 10747860, 10891391, 10930503, 11133652, 11325958, 12719981 and 1 more]; SLC23A1 [PMID 10471399, 10556483, 10556521, 10631088, 11396616, 12719981 and 3 more]; SLC24A2 [PMID 9478004, 10484410, 10662833, 11294880, 12379639, 12719981 and 1 more]; SLC24A3 [PMID 9478004, 10484410, 10662833, 11294880, 12379639, 12719981 and 1 more]; SLC25A20 [PMID 10823827, 12719981]; SLC27A2 [PMID 10479480, 12719981, 12856180, 15522816]; SLC27A3 [PMID 9878842, 12719981, 12856180, 15522816]; SLC27A4 [PMID 9878842, 12719981, 12856180, 15522816]; SLC27A5 [PMID 10479480, 12719981, 12856180, 15522816]; SLC28A2 [PMID 12719981, 12856181]; SLC28A3 [PMID 12719981, 12856181]; SLC32A1 [PMID 2387399, 7874447, 10973981, 12719981, 12750892, 15383652 and 1 more]; SLC34A2 [PMID 8815811, 12719981, 12750889, 12759754, 12811560]; SLC34A3 [PMID 8815811, 12719981, 12750889, 12759754, 12811560]; SLC36A1 [PMID 11390972, 11959859, 12719981]; SLC38A1 [PMID 1348489, 1376926, 7534987, 8954799, 10391915, 10747860 and 10 more]; SLC38A2 [PMID 1348489, 7534987, 8954799, 10747860, 10891391, 10930503 and 8 more]; SLC38A3 [PMID 10823827, 12719981, 12845534, 18195088]; SLC38A4 [PMID 1348489, 1376926, 7534987, 8954799, 10391915, 10747860 and 10 more].
SLC6A13 catalyses a step that precedes the step catalysed by SLC38A5 [PMID 10823827, 12719981, 12845534, 18195088]; SLC3A1 [PMID 12719981, 14770310]; SLC3A2 [PMID 1348489, 1376926, 7534987, 8954799, 10391915, 10891391 and 10 more]; SLC4A10 [PMID 2387399, 7874447, 10362779, 10973981, 12719981, 14722772 and 2 more]; SLC4A7 [PMID 2387399, 7874447, 9235899, 9651366, 10347222, 10362779 and 11 more]; SLC4A8 [PMID 2387399, 7874447, 10362779, 10973981, 11133997, 12719981 and 3 more]; SLC5A1 [PMID 1372904, 2490366, 7537337, 7789985, 8063771, 8559252 and 11 more]; SLC5A10 [PMID 1372904, 1415574, 7537337, 7789985, 8282810, 11133510 and 4 more]; SLC5A11 [PMID 1372904, 7537337, 7789985, 12039040, 12133831, 12719981 and 2 more]; SLC5A12 [PMID 1372904, 1415574, 7537337, 7789985, 8282810, 11133510 and 4 more]; SLC5A2 [PMID 1372904, 1415574, 7537337, 7789985, 8282810, 11133510 and 4 more]; SLC5A3 [PMID 1372904, 1415574, 2490366, 7537337, 7789985, 8063771 and 15 more]; SLC5A5 [PMID 1372904, 2490366, 7537337, 7789985, 8063771, 8559252 and 9 more]; SLC5A7 [PMID 11027560, 11068039, 12675135, 12719981]; SLC5A9 [PMID 1372904, 1415574, 7537337, 7789985, 8282810, 11133510 and 5 more]; SLC6A12 [PMID 12719981]; SLC6A14 [PMID 1348489, 1376926, 7534987, 8954799, 10391915, 10747860 and 12 more]; SLC6A2 [PMID 12719981]; SLC6A20 [PMID 12719981, 15632147, 18195088, 18400692, 19184091, 19657969]; SLC6A3 [PMID 12719981]; SLC6A4 [PMID 12719981]; SLC6A5 [PMID 12719981]; SLC6A6 [PMID 1324004, 2206910, 8010975, 12719981, 15166008, 16956961 and 2 more]; SLC6A7 [PMID 12719981]; SLC6A8 [PMID 12719981].
SLC6A13 catalyses a step that precedes the step catalysed by SLC7A1 [PMID 1348489, 1376926, 7534987, 8954799, 10391915, 10747860 and 10 more]; SLC7A2 [PMID 1348489, 1376926, 7534987, 8954799, 10391915, 10747860 and 10 more]; SLC7A3 [PMID 1348489, 1376926, 7534987, 8954799, 10391915, 10747860 and 10 more]; SLC7A5 [PMID 12719981, 14770309, 14770310]; SLC7A6 [PMID 11546643, 12719981, 14770309, 14770310, 18195088]; SLC7A7 [PMID 11546643, 12719981, 14770310, 18195088]; SLC7A9 [PMID 12719981, 12811560]; SLC8A2 [PMID 2484986, 12406570, 12719981]; SLC9A1 [PMID 2536298, 2581505, 7631746, 7759094, 8199403, 8595899 and 4 more]; SLC9A2 [PMID 2536298, 2581505, 7631746, 7759094, 8199403, 8595899 and 4 more]; SLC9A3 [PMID 2536298, 2581505, 7631746, 7759094, 8199403, 8595899 and 4 more]; SLC9A4 [PMID 2536298, 2581505, 7631746, 7759094, 8199403, 8595899 and 4 more]; SLC9A7 [PMID 2387399, 7874447, 10973981, 11279194, 11940519, 12719981 and 2 more]; SLC9A8 [PMID 2387399, 7874447, 10973981, 11279194, 12719981, 15522866 and 1 more].
SLC6A13 controls transport of the chemical 4-Aminobutanoate [PMID 12719981]; Sodium [PMID 12719981].